Drug: Estrogens, conjugated (JAN/USP)
KEGG drug D04070
Also called: Conjugated estrogens; Premarin (TN)

## Properties
  Component: Sodium estrone sulfate, Sodium equilin sulfate, Sodium 17alfa-dihydroequilin sulfate

## Efficacy
  Replenisher (estrogen), Estrogen receptor agonist

## Metabolism
  Enzyme: CYP3A4

## Interactions
  Transporter inhibition: ABCB11

## Class
  Hormonal agent
  DG01986  Estrogen
  DG01584  Estrogen receptor agonist
  Metabolizing enzyme substrate
  DG01633  CYP3A/CYP3A4 substrate
  DG02913  CYP3A4 substrate
  Transporter inhibitor
  DG02882  ABCB11 inhibitor

## Classification
  Anatomical Therapeutic Chemical (ATC) classification > G GENITO URINARY SYSTEM AND SEX HORMONES > G03 SEX HORMONES AND MODULATORS OF THE GENITAL SYSTEM > G03C ESTROGENS > G03CA Natural and semisynthetic estrogens, plain > G03CA57 Conjugated estrogens
  USP drug classification > Hormonal Agents, Stimulant/Replacement/Modifying (Sex Hormones/Modifiers) > Estrogens > Conjugated Estrogens
  Therapeutic category of drugs in Japan > 2  Agents affecting individual organs > 24  Hormones > 247  Estrogen and progesterone preparations > 2479  Others
  Drug groups > Hormonal agent > DG01986  Estrogen > DG00465  Conjugated estrogen
  Drug groups > Hormonal agent > DG01584  Estrogen receptor agonist > DG00465  Conjugated estrogen
  Drug groups > Metabolizing enzyme substrate > DG01633  CYP3A/CYP3A4 substrate > DG02913  CYP3A4 substrate > DG00465  Conjugated estrogen
  Drug groups > Transporter inhibitor > DG02882  ABCB11 inhibitor > DG00465  Conjugated estrogen
  Drug classes > Endocrine and hormonal agent > DG01986  Estrogen
  Drug classes > Endocrine and hormonal agent > DG01584  Estrogen receptor agonist
  Drug metabolizing enzymes and transporters [br08309.html] > Drug metabolizing enzymes
  Drug metabolizing enzymes and transporters [br08309.html] > Drug transporters

## Comment
  Component of Cenestin (TN)
  Therapeutic category: 2479
  ATC code: G03CA57
  Chemical structure group: DG00465
  Product (DG00465): D04070<JP/US>
  Product (mixture): D10579<US>

## Cross-references
  CAS: 12126-59-9
  PubChem: 17398021
